# DMPK
Organism: Homo sapiens
Source: UniProt family, subfamily

Members (4):
- CDC42BPA, CDC42BPB, CDC42BPG, DMPK